Vehicle Emissions
Salmo trutta, Comparative Toxicogenomics Database, MeSH D001335

Vehicle Emissions results in increased expression of mRNA:
- ALP, CYP1A, CYP1B1 (PMID 21295820)

Vehicle Emissions results in decreased expression of mRNA:
- ALG2 (PMID 21295820)
